interleukin 23 subunit alpha
KEGG ortholog K05426
Symbol: IL23A

## Pathways
  Cytokine-cytokine receptor interaction (map04060)
  C-type lectin receptor signaling pathway (map04625)
  JAK-STAT signaling pathway (map04630)
  Th17 cell differentiation (map04659)
  Pertussis (map05133)
  Tuberculosis (map05152)
  Pathways in cancer (map05200)
  Inflammatory bowel disease (map05321)
  Rheumatoid arthritis (map05323)

## Functional classification
  KEGG Orthology (KO) > Brite Hierarchies > Protein families: signaling and cellular processes > Cytokines and neuropeptides
  Cytokines and neuropeptides > Cytokines > Interleukins

## Genes in model organisms
  Homo sapiens (human): IL23A
  Mus musculus (house mouse): Il23a
  Rattus norvegicus (rat): Il23a

## Cross-references
  GO: 0045519

## References
  Duvallet E et al. Interleukin-23: a key cytokine in inflammatory diseases. Ann Med 43:503-11 (2011) doi:10.3109/07853890.2011.577093
  Oppmann B et al. Novel p19 protein engages IL-12p40 to form a cytokine, IL-23, with biological activities similar as well as distinct from IL-12. Immunity 13:715-25 (2000) doi:10.1016/S1074-7613(00)00070-4
